EC 7.1.1.11: ferredoxin-NAD+ oxidoreductase (H+-transporting) (BRENDA)
BRENDA pathways: oxidative phosphorylation

Sarkar, A.; Koehler, J.; Hurek, T.; Reinhold-Hurek, B. A novel regulatory role of the Rnf complex of Azoarcus sp. strain BH72 (2012), Mol. Microbiol., 83, 408-422 .
Organisms: Azoarcus olearius
Protein: rnfA (A1K2S9), rnfB (A1K5F2) (A1K2S9 i.e. subunit RnfA, A1K5F2 i.e. subunit RnfB, of cluster Rnf1)
Function: physiological function (Azoarcus sp. strain BH72 possesses two clusters of Rnf-like genes. Deletion of the Rnf1 cluster affects exponential diazotrophic growth. Gene products of the Rnf1 cluster in addition to fdxN are involved in the ammonium-mediated DraT-independent switch-off response. Activity of membrane-bound Rnf1 complex is reduced under conditions of ammonium-induced switch off of nitrogenase. The Rnf1 cluster is essential for membrane sequestration of PII superfamily protein GlnK, and GlnK interacts with subunit RnfC in vitro)
Expression: up-regulated (the expression of rnf1 but not of rnf2 is upregulated under conditions of N2 fixation)
Names used: ion-translocating oxidoreductase complex; RnfA; RnfB